Lipoxin B4
KEGG compound C06315
Also called: LXB4; 5S,14R,15S-Trihydroxy-6E,8Z,10E,12E-eicosatetraenoic acid; (6E,8Z,10E,12E)-(5S,14R,15S)-Trihydroxyicosa-6,8,10,12-tetraenoic acid

[Properties]
* Formula: C20H32O5
* Exact mass: 352.2250
* Mol weight: 352.46

[Reactions]
* 5,6-Epoxytetraene + H2O <=> Lipoxin B4 (R07032, EC 3.3.2.-)

[Pathways]
* Arachidonic acid metabolism (map00590)
* Metabolic pathways (map01100)

[Classification]
* Lipids > FA  Fatty acyls > FA03 Eicosanoids > FA0304 Lipoxins

[Cross-references]
* CAS: 98049-69-5
* PubChem: 8551
* ChEBI: 6499
* LIPIDMAPS: LMFA03040002
* J-GLOBAL: J304.437H
